Kv4.2-Dpp6 channel complex
Rattus norvegicus, CORUM

The results distinguish DPPX (Dpp6) and DPP10 as a functional DPP subfamily able to effectively traffic and modulate Kv4 channels, a unique property within the larger DPPIV-like class of proteins.

Functions: protein targeting; protein transport; cation transport; ion channel activity; action potential; neuronal action potential propagation; neuronal action potential; plasma membrane
Cell line: brain
Purification: coimmunoprecipitation
Reference: PMID 15671030

Subunits (2):
- Dpp6 (dipeptidyl peptidase like 6): Dipeptidyl aminopeptidase-like protein 6
- Kcnd2 (potassium voltage-gated channel subfamily D member 2): Potassium voltage-gated channel subfamily D member 2
